A compound

## Properties
* Formula: C30H31N
* Exact mass: 405.2457
* Mol weight: 405.5738

Name of this compound: UCL 1608
KEGG compound C13788

## Cross-references
* PubChem: 854033
* ChEBI: 35039
* NIKKAJI: J1.639.150F
